A KEGG ortholog group

Pathways
- mRNA surveillance pathway (map03015)
- Spliceosome (map03040)
- Amyotrophic lateral sclerosis (map05014)
- Pathways of neurodegeneration - multiple diseases (map05022)
- Transcriptional misregulation in cancer (map05202)

Diseases
- Amyotrophic lateral sclerosis (ALS) (H00058)
- Essential tremor (H01577)

Functional classification
- KEGG Orthology (KO) > Brite Hierarchies > Protein families: genetic information processing > Spliceosome
- Spliceosome > Complex A > Other components > Complex A specific factors

Name of this ortholog: RNA-binding protein FUS
KEGG ortholog K13098
Symbol: TLS, FUS

Genes in model organisms
- Homo sapiens (human): FUS
- Mus musculus (house mouse): Fus
- Drosophila melanogaster (fruit fly): caz
- Arabidopsis thaliana (thale cress): TAF15b
- Rattus norvegicus (rat): Fus, Fusl1
- Danio rerio (zebrafish): fus, taf15
- Oryza sativa japonica (Japanese rice): 4324412

References
- Perez-Mancera PA and Sanchez-Garcia I. Understanding mesenchymal cancer: the liposarcoma-associated FUS-DDIT3 fusion gene as a model. Semin Cancer Biol 15:206-14 (2005) doi:10.1016/j.semcancer.2005.01.006
- Crozat A et al. Fusion of CHOP to a novel RNA-binding protein in human myxoid liposarcoma. Nature 363:640-4 (1993) PMID:8510758
